Compound: Allantoin
KEGG compound C01551
Also called: 5-Ureidohydantoin; Glyoxyldiureide

[Properties]
  Formula: C4H6N4O3
  Exact mass: 158.0440
  Mol weight: 158.12

[Comment]
  Generic compound in reaction hierarchy
  (R)-Allantoin
  (S)-Allantoin
  Same as: D00121

[Cross-references]
  CAS: 97-59-6
  PubChem: 4709
  ChEBI: 15676
  KNApSAcK: C00007468
  J-GLOBAL: J3.978K
